Organism: Homo sapiens

Regulation collected from pathway and interaction resources:
- FOXP3 (Forkhead box protein P3) regulates transcription of [this gene product] [HTRIdb; PMID 20554955]
- Binding partners, no direction known: CCDC22 [HINT, IntAct; PMID 23563313, 33961781, 35271311, 37172566, 38459129]; CCDC93 [HINT, IntAct; PMID 25355947, 35271311, 37172566, 38459129]; COMMD1 [HINT, HPRD, IntAct, SPIKE; PMID 15799966, 33961781, 35271311, 37172566, 38459129]

Intercellular roles and location: intracellular

Target: COMMD7
Identifier: Q86VX2
Protein name: COMM domain-containing protein 7